Relations of Homo sapiens SLC5A2 in Recon X, through Pathway Commons
These relations were computed from reaction records, so a cited paper may support only one of the underlying steps.

SLC5A2 catalyses a step that follows the step catalysed by AMY1A [PMID 385176, 890964, 1372904, 1415574, 7537337, 7789985 and 6 more]; AMY1B [PMID 385176, 890964, 1372904, 1415574, 7537337, 7789985 and 6 more]; AMY1C [PMID 385176, 890964, 1372904, 1415574, 7537337, 7789985 and 6 more]; AMY2A [PMID 385176, 890964, 1372904, 1415574, 7537337, 7789985 and 6 more]; AMY2B [PMID 385176, 890964, 1372904, 1415574, 7537337, 7789985 and 6 more]; ATP1A1 [PMID 1372904, 1415574, 2430951, 2477373, 2559024, 2838329 and 25 more]; ATP1A2 [PMID 1372904, 1415574, 2430951, 2477373, 2559024, 2838329 and 25 more]; ATP1A3 [PMID 1372904, 1415574, 2430951, 2477373, 2559024, 2838329 and 25 more]; ATP1A4 [PMID 1372904, 1415574, 2430951, 2477373, 2559024, 2838329 and 25 more]; ATP1B1 [PMID 1372904, 1415574, 2430951, 2477373, 2559024, 2838329 and 25 more]; ATP1B2 [PMID 1372904, 1415574, 2430951, 2477373, 2559024, 2838329 and 25 more]; ATP1B3 [PMID 1372904, 1415574, 2430951, 2477373, 2559024, 2838329 and 25 more]; ATP1B4 [PMID 1372904, 1415574, 7537337, 7789985, 8282810, 8833915 and 6 more]; CLTRN [PMID 1372904, 1415574, 7537337, 7789985, 8282810, 11133510 and 8 more]; FASN [PMID 1372904, 1415574, 3109378, 7537337, 7789985, 8282810 and 4 more]; GANC [PMID 1372904, 1415574, 7018580, 7537337, 7789985, 8282810 and 5 more]; GBA1 [PMID 1372904, 1415574, 7537337, 7789985, 8282810, 11133510 and 4 more]; LCT [PMID 1372904, 1415574, 3897250, 5774109, 7487100, 7537337 and 16 more]; LYZL1 [PMID 385176, 890964, 1372904, 1415574, 7537337, 7789985 and 6 more]; MGAM [PMID 1372904, 1415574, 1560017, 3143729, 3897250, 7537337 and 13 more]; PGGHG [PMID 1372904, 1415574, 7537337, 7789985, 8282810, 11133510 and 3 more]; PYGB [PMID 1372904, 1415574, 3346228, 7537337, 7789985, 8282810 and 4 more]; PYGL [PMID 1372904, 1415574, 3346228, 7537337, 7789985, 8282810 and 4 more]; PYGM [PMID 1372904, 1415574, 3346228, 7537337, 7789985, 8282810 and 4 more]; RRM1 [PMID 1324004, 1372904, 1415574, 2206910, 7537337, 7789985 and 11 more].
SLC5A2 catalyses a step that follows the step catalysed by RRM2 [PMID 1324004, 1372904, 1415574, 2206910, 7537337, 7789985 and 11 more]; RRM2B [PMID 1324004, 1372904, 1415574, 2206910, 7537337, 7789985 and 11 more]; SI [PMID 807575, 1372904, 1415574, 1560017, 3143729, 3800897 and 18 more]; SLC10A2 [PMID 1372904, 1415574, 6469982, 7537337, 7592981, 7789985 and 9 more]; SLC12A1 [PMID 1372904, 1415574, 7537337, 7629105, 7789985, 8282810 and 8 more]; SLC12A3 [PMID 1372904, 1415574, 7537337, 7789985, 8282810, 8528245 and 7 more]; SLC13A1 [PMID 1372904, 1415574, 7537337, 7789985, 8282810, 10811962 and 5 more]; SLC13A2 [PMID 1372904, 1415574, 7537337, 7789985, 8282810, 8946005 and 7 more]; SLC13A3 [PMID 1372904, 1415574, 7537337, 7789985, 8282810, 10099705 and 5 more]; SLC13A4 [PMID 1372904, 1415574, 7537337, 7789985, 8282810, 10535998 and 5 more]; SLC13A5 [PMID 1372904, 1415574, 7537337, 7789985, 8282810, 8946005 and 7 more]; SLC17A1 [PMID 1372904, 1415574, 7537337, 7789985, 8282810, 8815811 and 7 more]; SLC17A2 [PMID 1372904, 1415574, 7537337, 7789985, 8282810, 8815811 and 7 more]; SLC17A3 [PMID 1372904, 1415574, 7537337, 7789985, 8282810, 8815811 and 7 more]; SLC17A4 [PMID 1372904, 1415574, 7537337, 7789985, 8282810, 8815811 and 7 more]; SLC1A1 [PMID 1372904, 1415574, 7537337, 7789985, 8282810, 11133510 and 4 more]; SLC1A2 [PMID 1372904, 1415574, 7537337, 7789985, 8282810, 11133510 and 4 more]; SLC1A4 [PMID 1372904, 1415574, 7537337, 7789985, 8282810, 11133510 and 6 more]; SLC1A5 [PMID 1372904, 1415574, 7537337, 7789985, 8282810, 11133510 and 4 more]; SLC1A6 [PMID 1372904, 1415574, 7537337, 7789985, 8282810, 11133510 and 4 more]; SLC1A7 [PMID 1372904, 1415574, 7537337, 7789985, 8282810, 11133510 and 4 more]; SLC20A1 [PMID 1372904, 1415574, 7537337, 7789985, 8282810, 8815811 and 7 more]; SLC22A5 [PMID 1372904, 1415574, 7537337, 7789985, 8282810, 10747860 and 10 more]; SLC23A1 [PMID 1372904, 1415574, 7537337, 7789985, 8282810, 10471399 and 11 more]; SLC24A2 [PMID 1372904, 1415574, 7537337, 7789985, 8282810, 9478004 and 9 more].
SLC5A2 catalyses a step that follows the step catalysed by SLC24A3 [PMID 1372904, 1415574, 7537337, 7789985, 8282810, 9478004 and 9 more]; SLC25A20 [PMID 1372904, 1415574, 7537337, 7789985, 8282810, 10823827 and 4 more]; SLC27A2 [PMID 1372904, 1415574, 7537337, 7789985, 8282810, 10479480 and 6 more]; SLC27A3 [PMID 1372904, 1415574, 7537337, 7789985, 8282810, 9878842 and 6 more]; SLC27A4 [PMID 1372904, 1415574, 7537337, 7789985, 8282810, 9878842 and 6 more]; SLC27A5 [PMID 1372904, 1415574, 7537337, 7789985, 8282810, 10479480 and 6 more]; SLC28A2 [PMID 1372904, 1415574, 7537337, 7789985, 8282810, 11133510 and 4 more]; SLC28A3 [PMID 1372904, 1415574, 7537337, 7789985, 8282810, 11133510 and 4 more]; SLC2A1 [PMID 1372904, 1415574, 1701966, 2182619, 2656669, 3103217 and 33 more]; SLC2A10 [PMID 1372904, 1415574, 1701966, 2182619, 2656669, 3103217 and 32 more]; SLC2A11 [PMID 1372904, 1415574, 1701966, 2182619, 2656669, 3103217 and 32 more]; SLC2A12 [PMID 1372904, 1415574, 1701966, 2182619, 2656669, 3103217 and 32 more]; SLC2A14 [PMID 1372904, 1415574, 1701966, 2182619, 2656669, 3103217 and 32 more]; SLC2A2 [PMID 1372904, 1415574, 1701966, 2182619, 2656669, 3103217 and 32 more]; SLC2A3 [PMID 1372904, 1415574, 1701966, 2182619, 2656669, 3103217 and 32 more]; SLC2A4 [PMID 1372904, 1415574, 1701966, 2182619, 2656669, 3103217 and 32 more]; SLC2A6 [PMID 1372904, 1415574, 1701966, 2182619, 2656669, 3103217 and 32 more]; SLC2A7 [PMID 1372904, 1415574, 1701966, 2182619, 2656669, 3103217 and 32 more]; SLC2A8 [PMID 1372904, 1415574, 1701966, 2182619, 2656669, 3103217 and 32 more]; SLC2A9 [PMID 1372904, 1415574, 1701966, 2182619, 2656669, 3103217 and 32 more]; SLC34A2 [PMID 1372904, 1415574, 7537337, 7789985, 8282810, 8815811 and 7 more]; SLC34A3 [PMID 1372904, 1415574, 7537337, 7789985, 8282810, 8815811 and 7 more]; SLC38A1 [PMID 1348489, 1372904, 1376926, 1415574, 7534987, 7537337 and 18 more]; SLC38A2 [PMID 1348489, 1372904, 1415574, 7534987, 7537337, 7789985 and 16 more]; SLC38A3 [PMID 1372904, 1415574, 7537337, 7789985, 8282810, 10823827 and 6 more].
SLC5A2 catalyses a step that follows the step catalysed by SLC38A4 [PMID 1348489, 1372904, 1376926, 1415574, 7534987, 7537337 and 18 more]; SLC38A5 [PMID 1372904, 1415574, 7537337, 7789985, 8282810, 10823827 and 6 more]; SLC3A1 [PMID 1372904, 1415574, 7537337, 7789985, 8282810, 11133510 and 4 more]; SLC3A2 [PMID 1348489, 1372904, 1376926, 1415574, 7534987, 7537337 and 18 more]; SLC4A10 [PMID 1372904, 1415574, 7537337, 7789985, 8282810, 11133510 and 4 more]; SLC4A7 [PMID 1372904, 1415574, 7537337, 7789985, 8282810, 9235899 and 21 more]; SLC4A8 [PMID 1372904, 1415574, 7537337, 7789985, 8282810, 11133510 and 4 more]; SLC5A1 [PMID 1372904, 1415574, 2490366, 7537337, 7789985, 8063771 and 14 more]; SLC5A11 [PMID 1372904, 1415574, 7537337, 7789985, 8282810, 11133510 and 5 more]; SLC5A3 [PMID 1372904, 1415574, 2490366, 7537337, 7789985, 8063771 and 14 more]; SLC5A5 [PMID 1372904, 1415574, 2490366, 7537337, 7789985, 8063771 and 12 more]; SLC5A7 [PMID 1372904, 1415574, 7537337, 7789985, 8282810, 11027560 and 6 more]; SLC5A9 [PMID 1372904, 1415574, 7537337, 7789985, 8282810, 11133510 and 4 more]; SLC6A1 [PMID 1372904, 1415574, 7537337, 7789985, 8282810, 11133510 and 4 more]; SLC6A11 [PMID 1372904, 1415574, 7537337, 7789985, 8282810, 11133510 and 4 more]; SLC6A12 [PMID 1372904, 1415574, 7537337, 7789985, 8282810, 11133510 and 4 more]; SLC6A13 [PMID 1372904, 1415574, 7537337, 7789985, 8282810, 11133510 and 4 more]; SLC6A14 [PMID 1348489, 1372904, 1376926, 1415574, 7534987, 7537337 and 21 more]; SLC6A2 [PMID 1372904, 1415574, 7537337, 7789985, 8282810, 11133510 and 4 more]; SLC6A20 [PMID 1372904, 1415574, 7537337, 7789985, 8282810, 11133510 and 8 more]; SLC6A3 [PMID 1372904, 1415574, 7537337, 7789985, 8282810, 11133510 and 4 more]; SLC6A4 [PMID 1372904, 1415574, 7537337, 7789985, 8282810, 11133510 and 4 more]; SLC6A5 [PMID 1372904, 1415574, 7537337, 7789985, 8282810, 11133510 and 4 more]; SLC6A6 [PMID 1324004, 1372904, 1415574, 2206910, 7537337, 7789985 and 11 more]; SLC6A7 [PMID 1372904, 1415574, 7537337, 7789985, 8282810, 11133510 and 4 more].
SLC5A2 catalyses a step that follows the step catalysed by SLC6A8 [PMID 1372904, 1415574, 7537337, 7789985, 8282810, 11133510 and 4 more]; SLC7A1 [PMID 1348489, 1372904, 1376926, 1415574, 7534987, 7537337 and 18 more]; SLC7A2 [PMID 1348489, 1372904, 1376926, 1415574, 7534987, 7537337 and 18 more]; SLC7A3 [PMID 1348489, 1372904, 1376926, 1415574, 7534987, 7537337 and 18 more]; SLC7A5 [PMID 1372904, 1415574, 7537337, 7789985, 8282810, 11133510 and 5 more]; SLC7A6 [PMID 1372904, 1415574, 7537337, 7789985, 8282810, 11133510 and 7 more]; SLC7A7 [PMID 1372904, 1415574, 7537337, 7789985, 8282810, 11133510 and 6 more]; SLC7A9 [PMID 1372904, 1415574, 7537337, 7789985, 8282810, 11133510 and 4 more]; SLC8A2 [PMID 1372904, 1415574, 2484986, 7537337, 7789985, 8282810 and 5 more]; SLC9A1 [PMID 1372904, 1415574, 2536298, 2581505, 7537337, 7631746 and 12 more]; SLC9A2 [PMID 1372904, 1415574, 2536298, 2581505, 7537337, 7631746 and 12 more]; SLC9A3 [PMID 1372904, 1415574, 2536298, 2581505, 7537337, 7631746 and 12 more]; SLC9A4 [PMID 1372904, 1415574, 2536298, 2581505, 7537337, 7631746 and 12 more]; SLC9A7 [PMID 1372904, 1415574, 7537337, 7789985, 8282810, 11133510 and 5 more]; SLC9A8 [PMID 1372904, 1415574, 7537337, 7789985, 8282810, 11133510 and 5 more]; TREH [PMID 1372904, 1415574, 1697585, 3227291, 4737205, 5104075 and 16 more].
SLC5A2 catalyses a step that precedes the step catalysed by ACO1 [PMID 1372904, 1415574, 7061426, 7150652, 7537337, 7789985 and 7 more]; ACO2 [PMID 1372904, 1415574, 7061426, 7150652, 7537337, 7789985 and 7 more]; ACSL1 [PMID 1372904, 1415574, 7061426, 7150652, 7537337, 7789985 and 7 more]; ACSL3 [PMID 1372904, 1415574, 7061426, 7150652, 7537337, 7789985 and 7 more]; ACSL4 [PMID 1372904, 1415574, 7061426, 7150652, 7537337, 7789985 and 7 more]; ACSL5 [PMID 1372904, 1415574, 7061426, 7150652, 7537337, 7789985 and 7 more]; AKR1A1 [PMID 1372904, 1415574, 7537337, 7789985, 8282810, 9823300 and 5 more]; AKR1B1 [PMID 1372904, 1415574, 1420136, 2112546, 7537337, 7789985 and 16 more]; AKR7A2 [PMID 1372904, 1415574, 7537337, 7789985, 8282810, 9823300 and 5 more]; AMY1A [PMID 385176, 890964, 1372904, 1415574, 7537337, 7789985 and 6 more]; AMY1B [PMID 385176, 890964, 1372904, 1415574, 7537337, 7789985 and 6 more]; AMY1C [PMID 385176, 890964, 1372904, 1415574, 7537337, 7789985 and 6 more]; AMY2A [PMID 385176, 890964, 1372904, 1415574, 7537337, 7789985 and 6 more]; AMY2B [PMID 385176, 890964, 1372904, 1415574, 7537337, 7789985 and 6 more]; ATP1A1 [PMID 1372904, 1415574, 2430951, 2477373, 2559024, 2838329 and 24 more]; ATP1A2 [PMID 1372904, 1415574, 2430951, 2477373, 2559024, 2838329 and 24 more]; ATP1A3 [PMID 1372904, 1415574, 2430951, 2477373, 2559024, 2838329 and 24 more]; ATP1A4 [PMID 1372904, 1415574, 2430951, 2477373, 2559024, 2838329 and 24 more]; ATP1B1 [PMID 1372904, 1415574, 2430951, 2477373, 2559024, 2838329 and 24 more]; ATP1B2 [PMID 1372904, 1415574, 2430951, 2477373, 2559024, 2838329 and 24 more]; ATP1B3 [PMID 1372904, 1415574, 2430951, 2477373, 2559024, 2838329 and 24 more]; ATP1B4 [PMID 1372904, 1415574, 7537337, 7789985, 8282810, 8833915 and 6 more]; CLTRN [PMID 1372904, 1415574, 7537337, 7789985, 8282810, 11133510 and 8 more]; FASN [PMID 1372904, 1415574, 3109378, 7537337, 7789985, 8282810 and 4 more]; HK1 [PMID 1372904, 1415574, 1871135, 7150652, 7537337, 7655856 and 19 more].
SLC5A2 catalyses a step that precedes the step catalysed by HK2 [PMID 1372904, 1415574, 1871135, 7150652, 7537337, 7789985 and 17 more]; HK3 [PMID 1372904, 1415574, 1871135, 7150652, 7537337, 7789985 and 17 more]; HKDC1 [PMID 1372904, 1415574, 1871135, 7150652, 7537337, 7789985 and 17 more]; LYZL1 [PMID 385176, 890964, 1372904, 1415574, 7537337, 7789985 and 6 more]; RRM1 [PMID 1324004, 1372904, 1415574, 2206910, 7537337, 7789985 and 11 more]; RRM2 [PMID 1324004, 1372904, 1415574, 2206910, 7537337, 7789985 and 11 more]; RRM2B [PMID 1324004, 1372904, 1415574, 2206910, 7537337, 7789985 and 11 more]; SLC10A2 [PMID 1372904, 1415574, 6469982, 7537337, 7592981, 7789985 and 9 more]; SLC12A1 [PMID 1372904, 1415574, 7537337, 7629105, 7789985, 8282810 and 8 more]; SLC12A3 [PMID 1372904, 1415574, 7537337, 7789985, 8282810, 8528245 and 7 more]; SLC13A1 [PMID 1372904, 1415574, 7537337, 7789985, 8282810, 10811962 and 5 more]; SLC13A2 [PMID 1372904, 1415574, 7537337, 7789985, 8282810, 8946005 and 7 more]; SLC13A3 [PMID 1372904, 1415574, 7537337, 7789985, 8282810, 10099705 and 5 more]; SLC13A4 [PMID 1372904, 1415574, 7537337, 7789985, 8282810, 10535998 and 5 more]; SLC13A5 [PMID 1372904, 1415574, 7537337, 7789985, 8282810, 8946005 and 7 more]; SLC17A1 [PMID 1372904, 1415574, 7537337, 7789985, 8282810, 8815811 and 7 more]; SLC17A2 [PMID 1372904, 1415574, 7537337, 7789985, 8282810, 8815811 and 7 more]; SLC17A3 [PMID 1372904, 1415574, 7537337, 7789985, 8282810, 8815811 and 13 more]; SLC17A4 [PMID 1372904, 1415574, 7537337, 7789985, 8282810, 8815811 and 7 more]; SLC1A1 [PMID 1372904, 1415574, 7537337, 7789985, 8282810, 11133510 and 4 more]; SLC1A2 [PMID 1372904, 1415574, 7537337, 7789985, 8282810, 11133510 and 4 more]; SLC1A4 [PMID 1372904, 1415574, 7537337, 7789985, 8282810, 11133510 and 6 more]; SLC1A5 [PMID 1372904, 1415574, 7537337, 7789985, 8282810, 11133510 and 4 more]; SLC1A6 [PMID 1372904, 1415574, 7537337, 7789985, 8282810, 11133510 and 4 more]; SLC1A7 [PMID 1372904, 1415574, 7537337, 7789985, 8282810, 11133510 and 4 more].
SLC5A2 catalyses a step that precedes the step catalysed by SLC20A1 [PMID 1372904, 1415574, 7537337, 7789985, 8282810, 8815811 and 7 more]; SLC22A5 [PMID 1372904, 1415574, 7537337, 7789985, 8282810, 10747860 and 10 more]; SLC23A1 [PMID 1372904, 1415574, 7537337, 7789985, 8282810, 10471399 and 11 more]; SLC24A2 [PMID 1372904, 1415574, 7537337, 7789985, 8282810, 9478004 and 9 more]; SLC24A3 [PMID 1372904, 1415574, 7537337, 7789985, 8282810, 9478004 and 9 more]; SLC25A20 [PMID 1372904, 1415574, 7537337, 7789985, 8282810, 10823827 and 4 more]; SLC27A2 [PMID 1372904, 1415574, 7061426, 7150652, 7537337, 7789985 and 10 more]; SLC27A3 [PMID 1372904, 1415574, 7537337, 7789985, 8282810, 9878842 and 6 more]; SLC27A4 [PMID 1372904, 1415574, 7537337, 7789985, 8282810, 9878842 and 6 more]; SLC27A5 [PMID 1372904, 1415574, 7537337, 7789985, 8282810, 10479480 and 6 more]; SLC28A2 [PMID 1372904, 1415574, 7537337, 7789985, 8282810, 11133510 and 4 more]; SLC28A3 [PMID 1372904, 1415574, 7537337, 7789985, 8282810, 11133510 and 4 more]; SLC2A1 [PMID 1372904, 1415574, 1701966, 2182619, 2656669, 3103217 and 39 more]; SLC2A10 [PMID 1372904, 1415574, 1701966, 2182619, 2656669, 3103217 and 32 more]; SLC2A11 [PMID 1372904, 1415574, 1701966, 2182619, 2656669, 3103217 and 32 more]; SLC2A12 [PMID 1372904, 1415574, 1701966, 2182619, 2656669, 3103217 and 32 more]; SLC2A14 [PMID 1372904, 1415574, 1701966, 2182619, 2656669, 3103217 and 32 more]; SLC2A2 [PMID 1372904, 1415574, 1701966, 2182619, 2656669, 3103217 and 32 more]; SLC2A3 [PMID 1372904, 1415574, 1701966, 2182619, 2656669, 3103217 and 32 more]; SLC2A4 [PMID 1372904, 1415574, 1701966, 2182619, 2656669, 3103217 and 32 more]; SLC2A6 [PMID 1372904, 1415574, 1701966, 2182619, 2656669, 3103217 and 32 more]; SLC2A7 [PMID 1372904, 1415574, 1701966, 2182619, 2656669, 3103217 and 32 more]; SLC2A8 [PMID 1372904, 1415574, 1701966, 2182619, 2656669, 3103217 and 32 more]; SLC2A9 [PMID 1372904, 1415574, 1701966, 2182619, 2656669, 3103217 and 32 more]; SLC34A2 [PMID 1372904, 1415574, 7537337, 7789985, 8282810, 8815811 and 7 more].
SLC5A2 catalyses a step that precedes the step catalysed by SLC34A3 [PMID 1372904, 1415574, 7537337, 7789985, 8282810, 8815811 and 7 more]; SLC38A1 [PMID 1348489, 1372904, 1376926, 1415574, 7534987, 7537337 and 18 more]; SLC38A2 [PMID 1348489, 1372904, 1415574, 7534987, 7537337, 7789985 and 16 more]; SLC38A3 [PMID 1372904, 1415574, 7537337, 7789985, 8282810, 10823827 and 6 more]; SLC38A4 [PMID 1348489, 1372904, 1376926, 1415574, 7534987, 7537337 and 18 more]; SLC38A5 [PMID 1372904, 1415574, 7537337, 7789985, 8282810, 10823827 and 6 more]; SLC3A1 [PMID 1372904, 1415574, 7537337, 7789985, 8282810, 11133510 and 4 more]; SLC3A2 [PMID 1348489, 1372904, 1376926, 1415574, 7534987, 7537337 and 18 more]; SLC4A10 [PMID 1372904, 1415574, 7537337, 7789985, 8282810, 11133510 and 4 more]; SLC4A7 [PMID 1372904, 1415574, 7537337, 7789985, 8282810, 9235899 and 20 more]; SLC4A8 [PMID 1372904, 1415574, 7537337, 7789985, 8282810, 11133510 and 4 more]; SLC5A1 [PMID 1372904, 1415574, 2490366, 7537337, 7789985, 8063771 and 14 more]; SLC5A11 [PMID 1372904, 1415574, 7537337, 7789985, 8282810, 11133510 and 5 more]; SLC5A3 [PMID 1372904, 1415574, 2490366, 7537337, 7789985, 8063771 and 14 more]; SLC5A5 [PMID 1372904, 1415574, 2490366, 7537337, 7789985, 8063771 and 12 more]; SLC5A7 [PMID 1372904, 1415574, 7537337, 7789985, 8282810, 11027560 and 6 more]; SLC5A9 [PMID 1372904, 1415574, 7537337, 7789985, 8282810, 11133510 and 4 more]; SLC6A1 [PMID 1372904, 1415574, 7537337, 7789985, 8282810, 11133510 and 4 more]; SLC6A11 [PMID 1372904, 1415574, 7537337, 7789985, 8282810, 11133510 and 4 more]; SLC6A12 [PMID 1372904, 1415574, 7537337, 7789985, 8282810, 11133510 and 4 more]; SLC6A13 [PMID 1372904, 1415574, 7537337, 7789985, 8282810, 11133510 and 4 more]; SLC6A14 [PMID 1348489, 1372904, 1376926, 1415574, 7534987, 7537337 and 21 more]; SLC6A2 [PMID 1372904, 1415574, 7537337, 7789985, 8282810, 11133510 and 4 more]; SLC6A20 [PMID 1372904, 1415574, 7537337, 7789985, 8282810, 11133510 and 8 more]; SLC6A3 [PMID 1372904, 1415574, 7537337, 7789985, 8282810, 11133510 and 4 more].
SLC5A2 catalyses a step that precedes the step catalysed by SLC6A4 [PMID 1372904, 1415574, 7537337, 7789985, 8282810, 11133510 and 4 more]; SLC6A5 [PMID 1372904, 1415574, 7537337, 7789985, 8282810, 11133510 and 4 more]; SLC6A6 [PMID 1324004, 1372904, 1415574, 2206910, 7537337, 7789985 and 11 more]; SLC6A7 [PMID 1372904, 1415574, 7537337, 7789985, 8282810, 11133510 and 4 more]; SLC6A8 [PMID 1372904, 1415574, 7537337, 7789985, 8282810, 11133510 and 4 more]; SLC7A1 [PMID 1348489, 1372904, 1376926, 1415574, 7534987, 7537337 and 18 more]; SLC7A2 [PMID 1348489, 1372904, 1376926, 1415574, 7534987, 7537337 and 18 more]; SLC7A3 [PMID 1348489, 1372904, 1376926, 1415574, 7534987, 7537337 and 18 more]; SLC7A5 [PMID 1372904, 1415574, 7537337, 7789985, 8282810, 11133510 and 5 more]; SLC7A6 [PMID 1372904, 1415574, 7537337, 7789985, 8282810, 11133510 and 7 more]; SLC7A7 [PMID 1372904, 1415574, 7537337, 7789985, 8282810, 11133510 and 6 more]; SLC7A9 [PMID 1372904, 1415574, 7537337, 7789985, 8282810, 11133510 and 4 more]; SLC8A2 [PMID 1372904, 1415574, 2484986, 7537337, 7789985, 8282810 and 5 more]; SLC9A1 [PMID 1372904, 1415574, 2536298, 2581505, 7537337, 7631746 and 12 more]; SLC9A2 [PMID 1372904, 1415574, 2536298, 2581505, 7537337, 7631746 and 12 more]; SLC9A3 [PMID 1372904, 1415574, 2536298, 2581505, 7537337, 7631746 and 12 more]; SLC9A4 [PMID 1372904, 1415574, 2536298, 2581505, 7537337, 7631746 and 12 more]; SLC9A7 [PMID 1372904, 1415574, 7537337, 7789985, 8282810, 11133510 and 11 more]; SLC9A8 [PMID 1372904, 1415574, 7537337, 7789985, 8282810, 11133510 and 10 more].
SLC5A2 controls transport of the chemical D-glucopyranose [PMID 1372904, 1415574, 7537337, 7789985, 8282810, 11133510 and 3 more]; Sodium [PMID 1372904, 1415574, 7537337, 7789985, 8282810, 11133510 and 3 more].